Candidate Homo sapiens genes, from OCR of the figure and alias matching: NDUFA13, CDH2, CDH1, WNT10B, CTNNB1

Caption: Diagram of the mechanism of LINC00355:8 in HCC. Overexpression of LINC00355:8 activated the Wnt/β-catenin signalling pathway via the LINC00355:8/miR-6777-3p/Wnt10b axis to regulate progression, proliferation and EMT in HCC.
Paper: LINC00355:8 promotes cell proliferation and migration with invasion via the MiR-6777-3p/Wnt10b axis in Hepatocellular Carcinoma. Fangyuan Zhou, et al. J Cancer. 2020;11(19):5641-5655. PMC7477441, Figure 7
Pathway figure: Mechanism of LINC00355:8 in HCC
